Curated chemical-gene interactions, Comparative Toxicogenomics Database
Organism: Mus musculus

Effects on cell and tissue processes:
- [Dietary Fats affects regulation of cellular amino acid metabolic process] which results in increased abundance of the compound, in Colon, Epithelium (PMID 29346762)

Compound: 4-hydroxyphenylpyruvic acid (MeSH C010590)
